# Biosynthesis of siderophore group nonribosomal peptides
KEGG reference pathway map01053
Class: Metabolism > Metabolism of terpenoids and polyketides

Reactions:
- Reaction R01717: Chorismate <=> Isochorismate [EC 5.4.4.2]. Catalysed by salicylate biosynthesis isochorismate synthase (pchA, K01851); isochorismate synthase (entC, K02361); menaquinone-specific isochorismate synthase (menF, K02552).
- Isochorismate => (2S,3S)-2,3-Dihydro-2,3-dihydroxybenzoate. Reaction R03037: Isochorismate + H2O <=> (2S,3S)-2,3-Dihydro-2,3-dihydroxybenzoate + Pyruvate [EC 3.3.2.1]. Catalysed by bifunctional isochorismate lyase / aryl carrier protein (entB, dhbB, K01252).
- (2S,3S)-2,3-Dihydro-2,3-dihydroxybenzoate => 2,3-Dihydroxybenzoate. Reaction R01505: (2S,3S)-2,3-Dihydro-2,3-dihydroxybenzoate + NAD+ <=> 2,3-Dihydroxybenzoate + NADH + H+ [EC 1.3.1.28]. Catalysed by 2,3-dihydro-2,3-dihydroxybenzoate dehydrogenase (entA, K00216).
- 2,3-Dihydroxybenzoate => Enterochelin. Reaction R07644: 6 ATP + 3 2,3-Dihydroxybenzoate + 3 L-Serine <=> Enterochelin + 6 AMP + 6 Diphosphate [EC 6.3.2.14]. Catalysed by bifunctional isochorismate lyase / aryl carrier protein (entB, dhbB, K01252); enterobactin synthetase component D / holo-[acyl-carrier protein] synthase (entD, pptT, K02362); 2,3-dihydroxybenzoate---[aryl-carrier protein] ligase (entE, dhbE, K02363); L-serine---[L-seryl-carrier protein] ligase (entF, K02364).
- Isochorismate => Salicylate. Reaction R06602: Isochorismate <=> Salicylate + Pyruvate [EC 4.2.99.21]. Catalysed by salicylate synthetase (mbtI, irp9, K04781); isochorismate pyruvate lyase (pchB, K04782).
- Citrate + Spermidine => N-Citryl-spermidine. Reaction R12596: Spermidine + Citrate + ATP <=> N-Citryl-spermidine + AMP + Diphosphate [EC 6.3.2.-].
- N-Citryl-spermidine => N8,N'8-Citryl-bis(spermidine). Reaction R12598: N-Citryl-spermidine + Spermidine + ATP <=> N8,N'8-Citryl-bis(spermidine) + AMP + Diphosphate [EC 6.3.2.-].
- N1-(3,4-Dihydroxybenzoyl)-N8-citryl spermidine => N1-(3,4-Dihydroxybenzoyl)-N8,N'8-citryl-bis(spermidine). Reaction R12599: N1-(3,4-Dihydroxybenzoyl)-N8-citryl spermidine + Spermidine + ATP <=> N1-(3,4-Dihydroxybenzoyl)-N8,N'8-citryl-bis(spermidine) + AMP + Diphosphate [EC 6.3.2.-].

Other orthologs on the map:
- vibriobactin synthetase (vibH, K04778)
- glyine---[glycyl-carrier protein] ligase (dhbF, K04780) [EC 6.2.1.66]
- yersiniabactin salicyl-AMP ligase (irp5, ybtE, K04783) [EC 6.3.2.-]
- yersiniabactin nonribosomal peptide synthetase (irp2, HMWP2, K04784)
- yersiniabactin synthetase, thiazolinyl reductase component (irp3, ybtU, K04785)
- yersiniabactin nonribosomal peptide/polyketide synthase (irp1, HMWP1, K04786)
- mycobactin salicyl-AMP ligase (mbtA, K04787) [EC 6.3.2.-]
- mycobactin phenyloxazoline synthetase (mbtB, K04788)
- mycobactin peptide synthetase MbtE (mbtE, K04789)
- mycobactin polyketide synthetase MbtC (mbtC, K04790)
- mycobactin polyketide synthetase MbtD (mbtD, K04791)
- mycobactin peptide synthetase MbtF (mbtF, K04792)
- mycobactin lysine-N-oxygenase (mbtG, K04793)
- nonribosomal peptide synthetase VibF (vibF, K12237)
- salicylate---[aryl-carrier protein] ligase (pchD, K12238) [EC 6.2.1.61]
- L-cysteine---[L-cysteinyl-carrier protein] ligase PchE (pchE, K12239) [EC 6.2.1.69]
- L-cysteine---[L-cysteinyl-carrier protein] ligase PchF (pchF, K12240) [EC 6.2.1.69]
- pyochelin biosynthesis protein PchG (pchG, K12241)
- nonribosomal peptide synthetase MxcG (mxcG, K15653)
- aminotransferase MxcL (mxcL, K15681)
- proofreading thioesterase EntH (entH, K24147)

Other compounds on the map:
- Vibriobactin (C06769)
- Pyochelin (C12037)
- Yersiniabactin (C12038)
- Mycobactin S (C12216)
- Corynebactin (C12219)
- Myxochelin A (C12220)
- Myxochelin B (C12221)

Related pathways:
- Phenylalanine, tyrosine and tryptophan biosynthesis (map00400)

References:
- Crosa JH and Walsh CT. Genetics and assembly line enzymology of siderophore biosynthesis in bacteria. Microbiol Mol Biol Rev 66:223-49 (2002) doi:10.1128/MMBR.66.2.223-249.2002
- Gehring AM et al. Iron acquisition in plague: modular logic in enzymatic biogenesis of yersiniabactin by Yersinia pestis. Chem Biol 5:573-86 (1998) PMID:9818149
- Silakowski B et al. The myxochelin iron transport regulon of the myxobacterium Stigmatella aurantiaca Sg a15. Eur J Biochem 267:6476-85 (2000) doi:10.1046/j.1432-1327.2000.01740.x
- Keating TA et al. Vibriobactin biosynthesis in Vibrio cholerae: VibH is an amide synthase homologous to nonribosomal peptide synthetase condensation domains. Biochemistry 39:15513-21 (2000) doi:10.1021/bi001651a
- Hantash FM and Earhart CF. Membrane association of the Escherichia coli enterobactin synthase proteins EntB/G, EntE, and EntF. J Bacteriol 182:1768-73 (2000) doi:10.1128/JB.182.6.1768-1773.2000
- PubMed ids linked to this entry: 10692387, 11029592, 11112537, 12040125, 9818149
